# 7,8-didemethyl-8-hydroxy-5-deazariboflavin synthase (gene COFG, UniProt A5UM12, HMDBP12309); also called FO synthase subunit 1

Organism: Methanobrevibacter smithii ATCC 35061
EC: 4.3.1.32
Specific function: Catalyzes the radical-mediated synthesis of 7,8-didemethyl-8-hydroxy-5-deazariboflavin from 5-amino-5-(4-hydroxybenzyl)-6-(D-ribitylimino)-5,6-dihydrouracil.
Domains: Radical_SAM (PF04055)

## Associated metabolites
4-Hydroxybenzyl

## Pathways
Biosynthesis of cofactors (map01240); coenzyme F0 biosynthesis; Methane metabolism (map00680); Microbial metabolism in diverse environments (map01120)

## Gene Ontology
Molecular function: ammonia-lyase activity; transferase activity, transferring alkyl or aryl (other than methyl) groups; iron ion binding; 4 iron, 4 sulfur cluster binding

## References
PMID 17563350